EC 1.1.3.42: prosolanapyrone-II oxidase

Other names: prosolanapyrone II oxidase/prosolanapyrone III cycloisomerase; Sol5; SPS
Class: Oxidoreductases (EC 1.-.-.-) > Acting on the CH-OH group of donors (EC 1.1.-.-) > With oxygen as acceptor (EC 1.1.3.-)
Reaction catalysed:
- prosolanapyrone II + O2 = prosolanapyrone III + H2O2
Rhea reactions: prosolanapyrone II + O2 = prosolanapyrone III + H2O2 (RHEA:31679)
Comments:
- The enzyme is involved in the biosynthesis of the phytotoxin solanapyrone by some fungi.
- The bifunctional enzyme catalyzes the oxidation of prosolanapyrone II and the subsequent Diels Alder cycloisomerization of the product prosolanapyrone III to (-)-solanapyrone A (cf. EC 5.5.1.20).
Cofactors recorded on its proteins: FAD (1)
Pathways recorded on its proteins:
- Phytotoxin biosynthesis (1)

Swiss-Prot proteins (1 in 1 organisms):
- Alternaria solani: sol5 (D7UQ40)
